Pathway: isopentenyl diphosphate biosynthesis via DXP pathway
Organism: Mycobacterium bovis (strain BCG / Tokyo 172 / ATCC 35737 / TMC 1019)

Class: Isoprenoid biosynthesis

Sub-pathway: isopentenyl diphosphate from 1-deoxy-D-xylulose 5-phosphate
Step 1 of 6: 1-deoxy-D-xylulose 5-phosphate reductoisomerase, gene dxr (JTY_2887), UniProt C1AFY6, EC 1.1.1.267
  1-deoxy-D-xylulose 5-phosphate + NADPH + H(+) => 2-C-methyl-D-erythritol 4-phosphate + NADP(+) [RHEA:13717]
  Cofactors: Mg(2+), Mn(2+)
  Evidence for the pathway: by sequence model
Step 2 of 6: 2-C-methyl-D-erythritol 4-phosphate cytidylyltransferase, gene ispD (JTY_3648), UniProt C1AI41, EC 2.7.7.60
  2-C-methyl-D-erythritol 4-phosphate + CTP + H(+) = 4-CDP-2-C-methyl-D-erythritol + diphosphate [RHEA:13429]
  Function: Catalyzes the formation of 4-diphosphocytidyl-2-C-methyl-D-erythritol from CTP and 2-C-methyl-D-erythritol 4-phosphate (MEP).
  Evidence for the pathway: by sequence model
Step 3 of 6: 4-diphosphocytidyl-2-C-methyl-D-erythritol kinase, gene ispE (JTY_1040), UniProt C1AM02, EC 2.7.1.148
  4-CDP-2-C-methyl-D-erythritol + ATP = 4-CDP-2-C-methyl-D-erythritol 2-phosphate + ADP + H(+) [RHEA:18437]
  Evidence for the pathway: by sequence model
Step 4 of 6: 2-C-methyl-D-erythritol 2,4-cyclodiphosphate synthase, gene ispF (JTY_3647), UniProt C1AI40, EC 4.6.1.12
  4-CDP-2-C-methyl-D-erythritol 2-phosphate = 2-C-methyl-D-erythritol 2,4-cyclic diphosphate + CMP [RHEA:23864]
  Cofactors: a divalent metal cation
  Evidence for the pathway: by sequence model
Step 5 of 6: 4-hydroxy-3-methylbut-2-en-1-yl diphosphate synthase (flavodoxin), gene ispG (JTY_2885), UniProt C1AFY4, EC 1.17.7.3
  (2E)-4-hydroxy-3-methylbut-2-enyl diphosphate + oxidized [flavodoxin] + H2O + 2 H(+) = 2-C-methyl-D-erythritol 2,4-cyclic diphosphate + reduced [flavodoxin] [RHEA:43604]
  Cofactors: [4Fe-4S] cluster
  Evidence for the pathway: by sequence model
